Ligand: nexturastat A
Type: synthetic organic

Targets:
- histone deacetylase 1 [HDAC1] (inhibitor, inhibition; pIC50 5.5; human; PMID 23009203)
- histone deacetylase 6 [HDAC6] (inhibitor, inhibition; pIC50 9.3; human; PMID 32815366)
- histone deacetylase 6 [HDAC6] (inhibitor, inhibition, selective; pIC50 8.3; human; PMID 23009203)